Relations of Homo sapiens FBXO22 in PhosphoSitePlus, through Pathway Commons

FBXO22 has its phosphorylation controlled by CDK5 [PMID 34795058].